EC 2.1.1.179: 16S rRNA (guanine(1405)-N(7))-methyltransferase

Other names: sisomicin-gentamicin methyltransferase
Class: Transferases (EC 2.-.-.-) > Transferring one-carbon groups (EC 2.1.-.-) > Methyltransferases (EC 2.1.1.-)
Reaction catalysed:
- guanosine(1405) in 16S rRNA + S-adenosyl-L-methionine = N(7)-methylguanosine(1405) in 16S rRNA + S-adenosyl-L-homocysteine
Rhea reactions: guanosine(1405) in 16S rRNA + S-adenosyl-L-methionine = N(7)-methylguanosine(1405) in 16S rRNA + S-adenosyl-L-homocysteine (RHEA:42772)
Comments:
- The enzyme from the antibiotic-producing bacterium Micromonospora zionensis specifically methylates guanine(1405) at N(7) in 16S rRNA, thereby rendering the ribosome resistant to 4,6-disubstituted deoxystreptamine aminoglycosides, which include gentamicins and kanamycins.

Swiss-Prot proteins (7 in 7 organisms):
- Frankia casuarinae (strain DSM 45818 / CECT 9043 / HFP020203 / CcI3): Krm (Q2J7L5)
- Micromonospora echinospora (Micromonospora purpurea): grm (P24618)
- Micromonospora olivasterospora: fmrO (Q08325)
- Micromonospora rosea: grm (P24619)
- Micromonospora zionensis: sgm (Q7M0R2)
- Proteus mirabilis: rmtC (Q33DX5)
- Serratia marcescens: rmtB (Q76G15)
